Automatic matches of the figure's words to Homo sapiens gene names (unchecked): SHH, SMO, MTOR, CDK6, HES1

Caption: Deeply characterized cellular processes affected by miRNAs in MB. The brain-enriched miR-124a and miR-218a participate in cell cycle control by modulating the expression of CDK6, the cyclin-dependent kinase 6 crucially implicated in cell cycle progression. MiR-125b, miR-326, miR-324-5p, and MiR-17/92 cluster is included in the regulatory axis between the SHH and the BMP signaling, participating in the cell choice between proliferation and differentiation. MiR-125b, miR-326, and miR-324-5p guide the SHH pathway, modulating Smo and Gli1, respectively activator and effector of the cascade. MiR-199-5p is involved in CSC maintenance by modulating the CSC marker CD15 and Hes1, the main Notch downstream effector with which a negative regulative feedback loop is established. Notch signaling is also controlled by miR-34a, at the level of the ligand Dll1. The retinal miR-183 is part of the regulative axis between mTOR pathway, from which it is activated, and AKT pathway involved in cell migration.
Paper: The Non-coding Side of Medulloblastoma. Pietro Laneve, et al. Front Cell Dev Biol. 2020;8:275. PMC7266940, F3
Pathway figure: Deeply characterized cellular processes affected by miRNAs in MB
